(O16 antigen)x4 undecaprenyl diphosphate (cpd15519) in ModelSEED biochemistry

formula C191H310N4O107P2, charge -2, mass 4432.0; SMILES CC(=O)N[C@H]1[C@@H](OP(=O)([O-])OP(=O)([O-])OC/C=C(\C)CC/C=C(/C)CC/C=C(/C)CC/C=C(/C)CC/C=C(/C)CC/C=C(/C)CC/C=C(/C)CC/C=C(/C)CC/C=C(\C)CC/C=C(\C)CCC=C(C)C)O[C@H](CO[C@H]2O[C@H](CO)[C@@H](O)[C@H](O)[C@H]2O)[C@@H](O)[C@@H]1O[C@@H]1O[C@@H](C)[C@H](O)[C@@H](O[C@H]2O[C@H](CO[C@@H]3O[C@@H]([C@H](O)CO)[C@H](O)[C@H]3O[C@H]3O[C@H](CO[C@H]4O[C@H](CO)[C@@H](O)[C@H](O)[C@H]4O)[C@@H](O)[C@H](O[C@@H]4O[C@@H](C)[C@H](O)[C@@H](O[C@H]5O[C@H](CO[C@@H]6O[C@@H]([C@H](O)CO)[C@H](O)[C@H]6O[C@H]6O[C@H](CO[C@H]7O[C@H](CO)[C@@H](O)[C@H](O)[C@H]7O)[C@@H](O)[C@H](O[C@@H]7O[C@@H](C)[C@H](O)[C@@H](O[C@H]8O[C@H](CO[C@@H]9O[C@@H]([C@H](O)CO)[C@H](O)[C@H]9O[C@H]9O[C@H](CO[C@H]%10O[C@H](CO)[C@@H](O)[C@H](O)[C@H]%10O)[C@@H](O)[C@H](O[C@@H]%10O[C@@H](C)[C@H](O)[C@@H](O[C@H]%11O[C@H](CO[C@@H]%12O[C@@H]([C@H](O)CO)[C@H](O)[C@H]%12O)[C@@H](O)[C@H](O)[C@H]%11O)[C@H]%10OC(C)=O)[C@H]9NC(C)=O)[C@@H](O)[C@H](O)[C@H]8O)[C@H]7OC(C)=O)[C@H]6NC(C)=O)[C@@H](O)[C@H](O)[C@H]5O)[C@H]4OC(C)=O)[C@H]3NC(C)=O)[C@@H](O)[C@H](O)[C@H]2O)[C@H]1OC(C)=O; InChIKey RNMNOQBZUYAUDM-XVSOHMJISA-L

Synonyms: (O16 antigen)4-undecaprenyl diphosphate

MetaCyc CPD0-2214; BiGG o16a4und

Formed in:
- (O16 antigen)x3 undecaprenyl diphosphate + O16 antigen undecaprenyl diphosphate <=> H+ + Bactoprenyl diphosphate + (O16 antigen)x4 undecaprenyl diphosphate (rxn09024)
Consumed in:
- core oligosaccharide lipid A + (O16 antigen)x4 undecaprenyl diphosphate <=> Bactoprenyl diphosphate + (O16 antigen)x4 core oligosaccharide lipid A (rxn09021)